POP1 (processing of precursor 1, ribonuclease P/MRP subunit (S. cerevisiae))
Signalling relations curated in SPIKE. Organism: Homo sapiens.

- Upstream: ATR regulates (effect not stated) POP1 by phosphorylation. Stokes et al (Comb Lab) [Stokes 2007, PMID 18077418]
- Upstream: ATM regulates (effect not stated) POP1 by phosphorylation [Matsuoka 2007, PMID 17525332]
- Interacts with: RPP25 (Y2H) [PMID 17145710]; POP5 (Y2H) [PMID 15096576, 17145710]; POP1 [PMID 15096576]; POP1 [PMID 15096576]; POP4 (IP) [PMID 15096576, 16189514]; RPP38 (IP) [PMID 16189514]; RPP40 (Y2H) [PMID 15096576, 17145710]